MNXR204739: reaction in the MetaNetX namespace

Reaction: NADH + acetyl-CoA + (4E)-decenoyl-CoA(4-) + 5 H(+) = trans,cis-Lauro-2,6-dienoyl-CoA + CoA + NAD(+) + H2O
Mass and charge balanced.
Compounds:
- NADH (MNXM10; chebi:57945), C21H27N7O14P2, charge -2, SMILES NC(=O)C1=CN([C@@H]2O[C@H](COP(=O)([O-])OP(=O)([O-])OC[C@H]3O[C@@H](N4C=NC5=C4N=CN=C5N)[C@H](O)[C@@H]3O)[C@@H](O)[C@H]2O)C=CC1
- acetyl-CoA (MNXM1104266; chebi:57288), C23H34N7O17P3S, charge -4, SMILES CC(=O)SCCNC(=O)CCNC(=O)[C@H](O)C(C)(C)COP(=O)([O-])OP(=O)([O-])OC[C@H]1O[C@@H](N2C=NC3=C2N=CN=C3N)[C@H](O)[C@@H]1OP(=O)([O-])[O-]
- (4E)-decenoyl-CoA(4-) (MNXM1105050; chebi:234369), C31H48N7O17P3S, charge -4, SMILES CCCCC/C=C/CCC(=O)SCCNC(=O)CCNC(=O)[C@H](O)C(C)(C)COP(=O)([O-])OP(=O)([O-])OC[C@H]1O[C@@H](N2C=NC3=C2N=CN=C3N)[C@H](O)[C@@H]1OP(=O)([O-])[O-]
- H(+) (MNXM1; mnx:PROTON), H, charge 1, SMILES [H+]
- trans,cis-Lauro-2,6-dienoyl-CoA (MNXM1368551; hmdb:HMDB0011123), C33H54N7O17P3S, charge 0, SMILES CCCCCC/C=C\C/C=C/C(=O)SCCNC(=O)CCNC(=O)[C@H](O)C(C)(C)COP(=O)(O)OP(=O)(O)OC[C@H]1O[C@@H](N2C=NC3=C(N)N=CN=C32)C(O)[C@H]1OP(=O)(O)O
- CoA (MNXM727276; chebi:57287), C21H32N7O16P3S, charge -4, SMILES CC(C)(COP(=O)([O-])OP(=O)([O-])OC[C@H]1O[C@@H](N2C=NC3=C2N=CN=C3N)[C@H](O)[C@@H]1OP(=O)([O-])[O-])[C@@H](O)C(=O)NCCC(=O)NCCS
- NAD(+) (MNXM8; chebi:57540), C21H26N7O14P2, charge -1, SMILES NC(=O)C1=CC=C[N+]([C@@H]2O[C@H](COP(=O)([O-])OP(=O)([O-])OC[C@H]3O[C@@H](N4C=NC5=C4N=CN=C5N)[C@H](O)[C@@H]3O)[C@@H](O)[C@H]2O)=C1
- H2O (WATER; mnx:WATER), H2O, charge 0, SMILES [H]O[H]

The same reaction in each source database:
- VMH FAOXC122C101m: Water + Nicotinamide adenine dinucleotide + Coenzyme A + 2,6-dodecadienoylcoa => h + Nicotinamide adenine dinucleotide - reduced + Acetyl-CoA + 4-decenoylcoa
- VMH FOAXC122C101x: Nicotinamide adenine dinucleotide + Coenzyme A + Water + 2,6-dodecadienoylcoa => h + Nicotinamide adenine dinucleotide - reduced + Acetyl-CoA + 4-decenoylcoa
